Meglutol
Salmo salar, Comparative Toxicogenomics Database, MeSH D015093

Effects on cell and tissue processes:
- [Dichlorodiphenyl Dichloroethylene affects lipid metabolic process] which results in increased abundance of Meglutol, in Hepatocytes, Cells, Cultured (PMID 29148584)
